irx4a (ZFIN:ZDB-GENE-040426-1825)
GO-CAM causal activity model. Organism: Danio rerio.

Annotated activities:
- irx4a acts causally upstream of or within posterior lateral line neuromast hair cell differentiation [PMID 19111617]
- irx4a acts causally upstream of or within photoreceptor cell development [PMID 19111617]
- irx4a acts causally upstream of or within posterior lateral line neuromast mantle cell differentiation [PMID 19111617]